Protein ubiquitination: steps and enzymes across species (part 6 of 7)

Class: Protein modification. Curated in 159 organisms.

- Putative E3 ubiquitin-protein ligase XBAT35 (EC 2.3.2.27), 1 protein: S-ubiquitinyl-[E2 ubiquitin-conjugating enzyme]-L-cysteine + [acceptor protein]-L-lysine = [E2 ubiquitin-conjugating enzyme]-L-cysteine + N(6)-ubiquitinyl-[acceptor protein]-L-lysine.
- Probable E3 ubiquitin-protein ligase XERICO (EC 2.3.2.27), 1 protein: S-ubiquitinyl-[E2 ubiquitin-conjugating enzyme]-L-cysteine + [acceptor protein]-L-lysine = [E2 ubiquitin-conjugating enzyme]-L-cysteine + N(6)-ubiquitinyl-[acceptor protein]-L-lysine.
- Coleoptile phototropism protein 1, 1 protein
- E3 ubiquitin-protein ligase DIS1 (EC 2.3.2.27), 1 protein: S-ubiquitinyl-[E2 ubiquitin-conjugating enzyme]-L-cysteine + [acceptor protein]-L-lysine = [E2 ubiquitin-conjugating enzyme]-L-cysteine + N(6)-ubiquitinyl-[acceptor protein]-L-lysine.
- E3 ubiquitin-protein ligase EL5 (EC 2.3.2.27), 1 protein: S-ubiquitinyl-[E2 ubiquitin-conjugating enzyme]-L-cysteine + [acceptor protein]-L-lysine = [E2 ubiquitin-conjugating enzyme]-L-cysteine + N(6)-ubiquitinyl-[acceptor protein]-L-lysine.
- Probable E3 ubiquitin-protein ligase HIP1 (EC 2.3.2.27), 1 protein: S-ubiquitinyl-[E2 ubiquitin-conjugating enzyme]-L-cysteine + [acceptor protein]-L-lysine = [E2 ubiquitin-conjugating enzyme]-L-cysteine + N(6)-ubiquitinyl-[acceptor protein]-L-lysine.
- E3 ubiquitin-protein ligase IPI1 (EC 2.3.2.27), 1 protein: S-ubiquitinyl-[E2 ubiquitin-conjugating enzyme]-L-cysteine + [acceptor protein]-L-lysine = [E2 ubiquitin-conjugating enzyme]-L-cysteine + N(6)-ubiquitinyl-[acceptor protein]-L-lysine.
- MEIOTIC F-BOX protein MOF, 1 protein
- BTB/POZ domain and ankyrin repeat-containing protein NH5.1, 1 protein
- BTB/POZ domain and ankyrin repeat-containing protein NH5.2, 1 protein
- BTB/POZ domain and ankyrin repeat-containing protein NPR2, 1 protein
- BTB/POZ domain and ankyrin repeat-containing protein NPR3, 1 protein
- BTB/POZ domain and ankyrin repeat-containing protein NPR5, 1 protein
- Putative adagio-like protein 2, 1 protein
- E3 ubiquitin-protein ligase Os03g0188200 (EC 2.3.2.27), 1 protein: S-ubiquitinyl-[E2 ubiquitin-conjugating enzyme]-L-cysteine + [acceptor protein]-L-lysine = [E2 ubiquitin-conjugating enzyme]-L-cysteine + N(6)-ubiquitinyl-[acceptor protein]-L-lysine.
- Transport inhibitor response 1-like protein Os04g0395600, 1 protein
- E3 ubiquitin-protein ligase Os04g0590900 (EC 2.3.2.27), 1 protein: S-ubiquitinyl-[E2 ubiquitin-conjugating enzyme]-L-cysteine + [acceptor protein]-L-lysine = [E2 ubiquitin-conjugating enzyme]-L-cysteine + N(6)-ubiquitinyl-[acceptor protein]-L-lysine.
- Transport inhibitor response 1-like protein Os05g0150500, 1 protein
- E3 ubiquitin-protein ligase Os06g0535400 (EC 2.3.2.27), 1 protein: S-ubiquitinyl-[E2 ubiquitin-conjugating enzyme]-L-cysteine + [acceptor protein]-L-lysine = [E2 ubiquitin-conjugating enzyme]-L-cysteine + N(6)-ubiquitinyl-[acceptor protein]-L-lysine.
- Adagio-like protein 1, 1 protein
- Probable E3 ubiquitin-protein ligase BAH1-like 2 (EC 2.3.2.27), 1 protein: S-ubiquitinyl-[E2 ubiquitin-conjugating enzyme]-L-cysteine + [acceptor protein]-L-lysine = [E2 ubiquitin-conjugating enzyme]-L-cysteine + N(6)-ubiquitinyl-[acceptor protein]-L-lysine.
- Transport inhibitor response 1-like protein Os11g0515500, 1 protein
- Adagio-like protein 3, 1 protein
- U-box domain-containing protein 24 (EC 2.3.2.27), 1 protein: S-ubiquitinyl-[E2 ubiquitin-conjugating enzyme]-L-cysteine + [acceptor protein]-L-lysine = [E2 ubiquitin-conjugating enzyme]-L-cysteine + N(6)-ubiquitinyl-[acceptor protein]-L-lysine.
- U-box domain-containing protein 70 (EC 2.3.2.27, 2.7.11.-), 1 protein: L-seryl-[protein] + ATP = O-phospho-L-seryl-[protein] + ADP + H(+); L-threonyl-[protein] + ATP = O-phospho-L-threonyl-[protein] + ADP + H(+); S-ubiquitinyl-[E2 ubiquitin-conjugating enzyme]-L-cysteine + [acceptor protein]-L-lysine = [E2 ubiquitin-conjugating enzyme]-L-cysteine + N(6)-ubiquitinyl-[acceptor protein]-L-lysine.
- U-box domain-containing protein 73 (EC 2.3.2.27), 1 protein: S-ubiquitinyl-[E2 ubiquitin-conjugating enzyme]-L-cysteine + [acceptor protein]-L-lysine = [E2 ubiquitin-conjugating enzyme]-L-cysteine + N(6)-ubiquitinyl-[acceptor protein]-L-lysine.
- Ring-type E3 ubiquitin ligase 455 (EC 2.3.2.31), 1 protein: [E2 ubiquitin-conjugating enzyme]-S-ubiquitinyl-L-cysteine + [acceptor protein]-L-lysine = [E2 ubiquitin-conjugating enzyme]-L-cysteine + [acceptor protein]-N(6)-ubiquitinyl-L-lysine.
- Probable E3 ubiquitin-protein ligase RZFP34 (EC 2.3.2.27), 1 protein: S-ubiquitinyl-[E2 ubiquitin-conjugating enzyme]-L-cysteine + [acceptor protein]-L-lysine = [E2 ubiquitin-conjugating enzyme]-L-cysteine + N(6)-ubiquitinyl-[acceptor protein]-L-lysine.
- E3 ubiquitin-protein ligase SIRP1 (EC 2.3.2.27), 1 protein: S-ubiquitinyl-[E2 ubiquitin-conjugating enzyme]-L-cysteine + [acceptor protein]-L-lysine = [E2 ubiquitin-conjugating enzyme]-L-cysteine + N(6)-ubiquitinyl-[acceptor protein]-L-lysine.
- SKP1-like protein 1, 1 protein
- E3 ubiquitin-protein ligase SPL11 (EC 2.3.2.27), 1 protein: S-ubiquitinyl-[E2 ubiquitin-conjugating enzyme]-L-cysteine + [acceptor protein]-L-lysine = [E2 ubiquitin-conjugating enzyme]-L-cysteine + N(6)-ubiquitinyl-[acceptor protein]-L-lysine.
- E3 ubiquitin-protein ligase SRFP1 (EC 2.3.2.27), 1 protein: S-ubiquitinyl-[E2 ubiquitin-conjugating enzyme]-L-cysteine + [acceptor protein]-L-lysine = [E2 ubiquitin-conjugating enzyme]-L-cysteine + N(6)-ubiquitinyl-[acceptor protein]-L-lysine.
- U-box domain-containing protein 75 (EC 2.3.2.27), 1 protein: S-ubiquitinyl-[E2 ubiquitin-conjugating enzyme]-L-cysteine + [acceptor protein]-L-lysine = [E2 ubiquitin-conjugating enzyme]-L-cysteine + N(6)-ubiquitinyl-[acceptor protein]-L-lysine.
- Ubiquitin-conjugating enzyme E2 5A (EC 2.3.2.23), 1 protein: S-ubiquitinyl-[E1 ubiquitin-activating enzyme]-L-cysteine + [E2 ubiquitin-conjugating enzyme]-L-cysteine = [E1 ubiquitin-activating enzyme]-L-cysteine + S-ubiquitinyl-[E2 ubiquitin-conjugating enzyme]-L-cysteine.
- Ubiquitin-conjugating enzyme E2 5B (EC 2.3.2.23), 1 protein: S-ubiquitinyl-[E1 ubiquitin-activating enzyme]-L-cysteine + [E2 ubiquitin-conjugating enzyme]-L-cysteine = [E1 ubiquitin-activating enzyme]-L-cysteine + S-ubiquitinyl-[E2 ubiquitin-conjugating enzyme]-L-cysteine.
- E3 ubiquitin-protein ligase XB3 (EC 2.3.2.27), 1 protein: S-ubiquitinyl-[E2 ubiquitin-conjugating enzyme]-L-cysteine + [acceptor protein]-L-lysine = [E2 ubiquitin-conjugating enzyme]-L-cysteine + N(6)-ubiquitinyl-[acceptor protein]-L-lysine.
- Probable E3 ubiquitin-protein ligase XBOS31 (EC 2.3.2.27), 1 protein: S-ubiquitinyl-[E2 ubiquitin-conjugating enzyme]-L-cysteine + [acceptor protein]-L-lysine = [E2 ubiquitin-conjugating enzyme]-L-cysteine + N(6)-ubiquitinyl-[acceptor protein]-L-lysine.
- Probable E3 ubiquitin-protein ligase XBOS32 (EC 2.3.2.27), 1 protein: S-ubiquitinyl-[E2 ubiquitin-conjugating enzyme]-L-cysteine + [acceptor protein]-L-lysine = [E2 ubiquitin-conjugating enzyme]-L-cysteine + N(6)-ubiquitinyl-[acceptor protein]-L-lysine.
- Probable E3 ubiquitin-protein ligase XBOS33 (EC 2.3.2.27), 1 protein: S-ubiquitinyl-[E2 ubiquitin-conjugating enzyme]-L-cysteine + [acceptor protein]-L-lysine = [E2 ubiquitin-conjugating enzyme]-L-cysteine + N(6)-ubiquitinyl-[acceptor protein]-L-lysine.
- Probable E3 ubiquitin-protein ligase XBOS34 (EC 2.3.2.27), 1 protein: S-ubiquitinyl-[E2 ubiquitin-conjugating enzyme]-L-cysteine + [acceptor protein]-L-lysine = [E2 ubiquitin-conjugating enzyme]-L-cysteine + N(6)-ubiquitinyl-[acceptor protein]-L-lysine.
- Probable E3 ubiquitin-protein ligase XBOS35 (EC 2.3.2.27), 1 protein: S-ubiquitinyl-[E2 ubiquitin-conjugating enzyme]-L-cysteine + [acceptor protein]-L-lysine = [E2 ubiquitin-conjugating enzyme]-L-cysteine + N(6)-ubiquitinyl-[acceptor protein]-L-lysine.
- Probable E3 ubiquitin-protein ligase XBOS36 (EC 2.3.2.27), 1 protein: S-ubiquitinyl-[E2 ubiquitin-conjugating enzyme]-L-cysteine + [acceptor protein]-L-lysine = [E2 ubiquitin-conjugating enzyme]-L-cysteine + N(6)-ubiquitinyl-[acceptor protein]-L-lysine.
- Probable E3 ubiquitin-protein ligase ZFP1 (EC 2.3.2.27), 1 protein: S-ubiquitinyl-[E2 ubiquitin-conjugating enzyme]-L-cysteine + [acceptor protein]-L-lysine = [E2 ubiquitin-conjugating enzyme]-L-cysteine + N(6)-ubiquitinyl-[acceptor protein]-L-lysine.
- Putative E3 ubiquitin-protein ligase protein PFF1365c (EC 2.3.2.26), 1 protein: S-ubiquitinyl-[E2 ubiquitin-conjugating enzyme]-L-cysteine + [acceptor protein]-L-lysine = [E2 ubiquitin-conjugating enzyme]-L-cysteine + N(6)-ubiquitinyl-[acceptor protein]-L-lysine.
- Activating molecule in BECN1-regulated autophagy protein 1A, 1 protein
- Activating molecule in BECN1-regulated autophagy protein 1B, 1 protein
- E3 ubiquitin-protein ligase arih1l (EC 2.3.2.31), 1 protein: [E2 ubiquitin-conjugating enzyme]-S-ubiquitinyl-L-cysteine + [acceptor protein]-L-lysine = [E2 ubiquitin-conjugating enzyme]-L-cysteine + [acceptor protein]-N(6)-ubiquitinyl-L-lysine.
- F-box and WD repeat domain-containing 11-A, 1 protein
- F-box and WD repeat domain-containing 11-B, 1 protein
- Kelch-like ECH-associated protein 1A, 1 protein
- Kelch-like ECH-associated protein 1B, 1 protein
- Probable E3 ubiquitin-protein ligase MGRN1 (EC 2.3.2.27), 1 protein: S-ubiquitinyl-[E2 ubiquitin-conjugating enzyme]-L-cysteine + [acceptor protein]-L-lysine = [E2 ubiquitin-conjugating enzyme]-L-cysteine + N(6)-ubiquitinyl-[acceptor protein]-L-lysine.
- Modulator of smoothened protein A, 1 protein
- Modulator of smoothened protein B, 1 protein
- Mitochondrial ubiquitin ligase activator of nfkb 1-A (EC 2.3.2.27), 1 protein: S-ubiquitinyl-[E2 ubiquitin-conjugating enzyme]-L-cysteine + [acceptor protein]-L-lysine = [E2 ubiquitin-conjugating enzyme]-L-cysteine + N(6)-ubiquitinyl-[acceptor protein]-L-lysine.
- E3 ubiquitin-protein ligase MYLIP-A (EC 2.3.2.27), 1 protein: S-ubiquitinyl-[E2 ubiquitin-conjugating enzyme]-L-cysteine + [acceptor protein]-L-lysine = [E2 ubiquitin-conjugating enzyme]-L-cysteine + N(6)-ubiquitinyl-[acceptor protein]-L-lysine.
- E3 ubiquitin-protein ligase MYLIP-B (EC 2.3.2.27), 1 protein: S-ubiquitinyl-[E2 ubiquitin-conjugating enzyme]-L-cysteine + [acceptor protein]-L-lysine = [E2 ubiquitin-conjugating enzyme]-L-cysteine + N(6)-ubiquitinyl-[acceptor protein]-L-lysine.
- E3 ubiquitin-protein ligase PDZRN3-B (EC 2.3.2.27), 1 protein: S-ubiquitinyl-[E2 ubiquitin-conjugating enzyme]-L-cysteine + [acceptor protein]-L-lysine = [E2 ubiquitin-conjugating enzyme]-L-cysteine + N(6)-ubiquitinyl-[acceptor protein]-L-lysine.
- Probable E3 ubiquitin-protein ligase RNF144A-A (EC 2.3.2.31), 1 protein: [E2 ubiquitin-conjugating enzyme]-S-ubiquitinyl-L-cysteine + [acceptor protein]-L-lysine = [E2 ubiquitin-conjugating enzyme]-L-cysteine + [acceptor protein]-N(6)-ubiquitinyl-L-lysine.
- Probable E3 ubiquitin-protein ligase RNF144A-B (EC 2.3.2.31), 1 protein: [E2 ubiquitin-conjugating enzyme]-S-ubiquitinyl-L-cysteine + [acceptor protein]-L-lysine = [E2 ubiquitin-conjugating enzyme]-L-cysteine + [acceptor protein]-N(6)-ubiquitinyl-L-lysine.
- E3 ubiquitin-protein ligase rnf152 (EC 2.3.2.27), 1 protein: S-ubiquitinyl-[E2 ubiquitin-conjugating enzyme]-L-cysteine + [acceptor protein]-L-lysine = [E2 ubiquitin-conjugating enzyme]-L-cysteine + N(6)-ubiquitinyl-[acceptor protein]-L-lysine.
- E3 ubiquitin-protein ligase rnf213-alpha (EC 2.3.2.27, 3.6.4.-, 2.3.2.-), 1 protein: S-ubiquitinyl-[E2 ubiquitin-conjugating enzyme]-L-cysteine + [acceptor protein]-L-lysine = [E2 ubiquitin-conjugating enzyme]-L-cysteine + N(6)-ubiquitinyl-[acceptor protein]-L-lysine.; ATP + H2O = ADP + phosphate + H(+)
- E3 ubiquitin-protein ligase rnf213-beta (EC 2.3.2.27, 3.6.4.-, 2.3.2.-), 1 protein: S-ubiquitinyl-[E2 ubiquitin-conjugating enzyme]-L-cysteine + [acceptor protein]-L-lysine = [E2 ubiquitin-conjugating enzyme]-L-cysteine + N(6)-ubiquitinyl-[acceptor protein]-L-lysine.; ATP + H2O = ADP + phosphate + H(+)
- E3 ubiquitin-protein ligase rnf8 (EC 2.3.2.27), 1 protein: S-ubiquitinyl-[E2 ubiquitin-conjugating enzyme]-L-cysteine + [acceptor protein]-L-lysine = [E2 ubiquitin-conjugating enzyme]-L-cysteine + N(6)-ubiquitinyl-[acceptor protein]-L-lysine.
- E3 ubiquitin-protein ligase Siah1 (EC 2.3.2.27), 1 protein: S-ubiquitinyl-[E2 ubiquitin-conjugating enzyme]-L-cysteine + [acceptor protein]-L-lysine = [E2 ubiquitin-conjugating enzyme]-L-cysteine + N(6)-ubiquitinyl-[acceptor protein]-L-lysine.
- E3 ubiquitin-protein ligase Siah2 (EC 2.3.2.27), 1 protein: S-ubiquitinyl-[E2 ubiquitin-conjugating enzyme]-L-cysteine + [acceptor protein]-L-lysine = [E2 ubiquitin-conjugating enzyme]-L-cysteine + N(6)-ubiquitinyl-[acceptor protein]-L-lysine.
- Speckle-type POZ protein-like A, 1 protein
- Speckle-type POZ protein-like B, 1 protein
- Tripartite motif-containing 13, 1 protein
- Probable ubiquitin-conjugating enzyme E2 W-A (EC 2.3.2.25, 2.3.2.23), 1 protein: S-ubiquitinyl-[E1 ubiquitin-activating enzyme]-L-cysteine + [E2 ubiquitin-conjugating enzyme]-L-cysteine = [E1 ubiquitin-activating enzyme]-L-cysteine + S-ubiquitinyl-[E2 ubiquitin-conjugating enzyme]-L-cysteine.; S-ubiquitinyl-[E1 ubiquitin-activating enzyme]-L-cysteine + [acceptor protein]-N-terminal-amino acid = [E1 ubiquitin-activating enzyme]-L-cysteine + N-terminal-ubiquitinyl-[acceptor protein].
- Probable ubiquitin-conjugating enzyme E2 W-B (EC 2.3.2.23, 2.3.2.25), 1 protein: S-ubiquitinyl-[E1 ubiquitin-activating enzyme]-L-cysteine + [E2 ubiquitin-conjugating enzyme]-L-cysteine = [E1 ubiquitin-activating enzyme]-L-cysteine + S-ubiquitinyl-[E2 ubiquitin-conjugating enzyme]-L-cysteine.; S-ubiquitinyl-[E1 ubiquitin-activating enzyme]-L-cysteine + [acceptor protein]-N-terminal-amino acid = [E1 ubiquitin-activating enzyme]-L-cysteine + N-terminal-ubiquitinyl-[acceptor protein].
- E3 ubiquitin-protein ligase ubr3 (EC 2.3.2.27), 1 protein: S-ubiquitinyl-[E2 ubiquitin-conjugating enzyme]-L-cysteine + [acceptor protein]-L-lysine = [E2 ubiquitin-conjugating enzyme]-L-cysteine + N(6)-ubiquitinyl-[acceptor protein]-L-lysine.
- Zinc finger and BTB domain-containing protein 16-A, 1 protein
- E3 ubiquitin-protein ligase znrf1 (EC 2.3.2.27), 1 protein: S-ubiquitinyl-[E2 ubiquitin-conjugating enzyme]-L-cysteine + [acceptor protein]-L-lysine = [E2 ubiquitin-conjugating enzyme]-L-cysteine + N(6)-ubiquitinyl-[acceptor protein]-L-lysine.
- E3 ubiquitin-protein ligase znrf2 (EC 2.3.2.27), 1 protein: S-ubiquitinyl-[E2 ubiquitin-conjugating enzyme]-L-cysteine + [acceptor protein]-L-lysine = [E2 ubiquitin-conjugating enzyme]-L-cysteine + N(6)-ubiquitinyl-[acceptor protein]-L-lysine.
- E3 ubiquitin-protein ligase znrf3 (EC 2.3.2.27), 1 protein: S-ubiquitinyl-[E2 ubiquitin-conjugating enzyme]-L-cysteine + [acceptor protein]-L-lysine = [E2 ubiquitin-conjugating enzyme]-L-cysteine + N(6)-ubiquitinyl-[acceptor protein]-L-lysine.
- Breast cancer type 1 susceptibility protein (EC 2.3.2.27), 1 protein: S-ubiquitinyl-[E2 ubiquitin-conjugating enzyme]-L-cysteine + [acceptor protein]-L-lysine = [E2 ubiquitin-conjugating enzyme]-L-cysteine + N(6)-ubiquitinyl-[acceptor protein]-L-lysine.
- Putative F-box/LRR-repeat protein 21, 1 protein
- F-box/WD repeat-containing protein 12, 1 protein
- Probable E3 ubiquitin-protein ligase HECTD4 (EC 2.3.2.26), 1 protein: S-ubiquitinyl-[E2 ubiquitin-conjugating enzyme]-L-cysteine + [acceptor protein]-L-lysine = [E2 ubiquitin-conjugating enzyme]-L-cysteine + N(6)-ubiquitinyl-[acceptor protein]-L-lysine.
- Probable E3 ubiquitin-protein ligase HERC1 (EC 2.3.2.26), 1 protein: S-ubiquitinyl-[E2 ubiquitin-conjugating enzyme]-L-cysteine + [acceptor protein]-L-lysine = [E2 ubiquitin-conjugating enzyme]-L-cysteine + N(6)-ubiquitinyl-[acceptor protein]-L-lysine.
- Probable E3 ubiquitin-protein ligase HERC3 (EC 2.3.2.26), 1 protein: S-ubiquitinyl-[E2 ubiquitin-conjugating enzyme]-L-cysteine + [acceptor protein]-L-lysine = [E2 ubiquitin-conjugating enzyme]-L-cysteine + N(6)-ubiquitinyl-[acceptor protein]-L-lysine.
- E3 ubiquitin-protein ligase Itchy homolog (EC 2.3.2.26), 1 protein: S-ubiquitinyl-[E2 ubiquitin-conjugating enzyme]-L-cysteine + [acceptor protein]-L-lysine = [E2 ubiquitin-conjugating enzyme]-L-cysteine + N(6)-ubiquitinyl-[acceptor protein]-L-lysine.
- Kelch repeat and BTB domain-containing protein 6, 1 protein
- Kelch repeat and BTB domain-containing protein 7, 1 protein
- Putative E3 ubiquitin-protein ligase makorin-4 (EC 2.3.2.27), 1 protein: S-ubiquitinyl-[E2 ubiquitin-conjugating enzyme]-L-cysteine + [acceptor protein]-L-lysine = [E2 ubiquitin-conjugating enzyme]-L-cysteine + N(6)-ubiquitinyl-[acceptor protein]-L-lysine.
- Melanoma antigen preferentially expressed in tumors, 1 protein
- PRAME family member 6, 1 protein
- PRAME family member 9, 1 protein
- Ras-related protein Rab-40A (EC 3.6.5.2), 1 protein: GTP + H2O = GDP + phosphate + H(+)
- Ras-related protein Rab-40A-like (EC 3.6.5.2), 1 protein: GTP + H2O = GDP + phosphate + H(+)
- E3 ubiquitin ligase RNF121 (EC 2.3.2.27), 1 protein: S-ubiquitinyl-[E2 ubiquitin-conjugating enzyme]-L-cysteine + [acceptor protein]-L-lysine = [E2 ubiquitin-conjugating enzyme]-L-cysteine + N(6)-ubiquitinyl-[acceptor protein]-L-lysine.
- E3 ubiquitin-protein ligase TRIM22 (EC 2.3.2.27), 1 protein: S-ubiquitinyl-[E2 ubiquitin-conjugating enzyme]-L-cysteine + [acceptor protein]-L-lysine = [E2 ubiquitin-conjugating enzyme]-L-cysteine + N(6)-ubiquitinyl-[acceptor protein]-L-lysine.
- Transcription intermediary factor 1-beta (EC 2.3.2.27), 1 protein: S-ubiquitinyl-[E2 ubiquitin-conjugating enzyme]-L-cysteine + [acceptor protein]-L-lysine = [E2 ubiquitin-conjugating enzyme]-L-cysteine + N(6)-ubiquitinyl-[acceptor protein]-L-lysine.
- E3 ubiquitin-protein ligase TRIM34 (EC 2.3.2.27), 1 protein: S-ubiquitinyl-[E2 ubiquitin-conjugating enzyme]-L-cysteine + [acceptor protein]-L-lysine = [E2 ubiquitin-conjugating enzyme]-L-cysteine + N(6)-ubiquitinyl-[acceptor protein]-L-lysine.
- E3 ubiquitin-protein ligase TRIM4 (EC 2.3.2.27), 1 protein: S-ubiquitinyl-[E2 ubiquitin-conjugating enzyme]-L-cysteine + [acceptor protein]-L-lysine = [E2 ubiquitin-conjugating enzyme]-L-cysteine + N(6)-ubiquitinyl-[acceptor protein]-L-lysine.
- E3 ubiquitin-protein ligase TRIM52 (EC 2.3.2.27), 1 protein: S-ubiquitinyl-[E2 ubiquitin-conjugating enzyme]-L-cysteine + [acceptor protein]-L-lysine = [E2 ubiquitin-conjugating enzyme]-L-cysteine + N(6)-ubiquitinyl-[acceptor protein]-L-lysine.
- Probable E3 ubiquitin-protein ligase TRIML2 (EC 2.3.2.27), 1 protein: S-ubiquitinyl-[E2 ubiquitin-conjugating enzyme]-L-cysteine + [acceptor protein]-L-lysine = [E2 ubiquitin-conjugating enzyme]-L-cysteine + N(6)-ubiquitinyl-[acceptor protein]-L-lysine.
- Ubiquitin-conjugating enzyme E2 L5 (EC 2.3.2.23), 1 protein: S-ubiquitinyl-[E1 ubiquitin-activating enzyme]-L-cysteine + [E2 ubiquitin-conjugating enzyme]-L-cysteine = [E1 ubiquitin-activating enzyme]-L-cysteine + S-ubiquitinyl-[E2 ubiquitin-conjugating enzyme]-L-cysteine.
- (E3-independent) E2 ubiquitin-conjugating enzyme (EC 2.3.2.24), 1 protein: S-ubiquitinyl-[E1 ubiquitin-activating enzyme]-L-cysteine + [acceptor protein]-L-lysine = [E1 ubiquitin-activating enzyme]-L-cysteine + N(6)-monoubiquitinyl-[acceptor protein]-L-lysine.
- Zinc finger and BTB domain-containing protein 16, 1 protein
- F-box/WD repeat-containing protein 15, 1 protein
- F-box/WD repeat-containing protein 18, 1 protein
- F-box/WD repeat-containing protein 19, 1 protein
- F-box/WD repeat-containing protein 20, 1 protein
- F-box/WD repeat-containing protein 21, 1 protein
- F-box/WD repeat-containing protein 24, 1 protein
- Protein fem-1 homolog A-A, 1 protein
- Protein fem-1 homolog A-like, 1 protein
- Protein deacetylase HDAC6 (EC 3.5.1.-), 1 protein: N(6)-acetyl-L-lysyl-[protein] + H2O = L-lysyl-[protein] + acetate; N(6)-acetyl-L-lysyl-[alpha-tubulin] + H2O = L-lysyl-[alpha-tubulin] + acetate
- E3 ubiquitin-protein ligase Itchy (EC 2.3.2.26), 1 protein: S-ubiquitinyl-[E2 ubiquitin-conjugating enzyme]-L-cysteine + [acceptor protein]-L-lysine = [E2 ubiquitin-conjugating enzyme]-L-cysteine + N(6)-ubiquitinyl-[acceptor protein]-L-lysine.
- Nitric oxide synthase-interacting protein (EC 2.3.2.27), 1 protein: S-ubiquitinyl-[E2 ubiquitin-conjugating enzyme]-L-cysteine + [acceptor protein]-L-lysine = [E2 ubiquitin-conjugating enzyme]-L-cysteine + N(6)-ubiquitinyl-[acceptor protein]-L-lysine.
- E3 ubiquitin-protein ligase Rnf220 (EC 2.3.2.27), 1 protein: S-ubiquitinyl-[E2 ubiquitin-conjugating enzyme]-L-cysteine + [acceptor protein]-L-lysine = [E2 ubiquitin-conjugating enzyme]-L-cysteine + N(6)-ubiquitinyl-[acceptor protein]-L-lysine.
- E3 ubiquitin-protein ligase SIAH1A (EC 2.3.2.27), 1 protein: S-ubiquitinyl-[E2 ubiquitin-conjugating enzyme]-L-cysteine + [acceptor protein]-L-lysine = [E2 ubiquitin-conjugating enzyme]-L-cysteine + N(6)-ubiquitinyl-[acceptor protein]-L-lysine.
- E3 ubiquitin-protein ligase SIAH1B (EC 2.3.2.27), 1 protein: S-ubiquitinyl-[E2 ubiquitin-conjugating enzyme]-L-cysteine + [acceptor protein]-L-lysine = [E2 ubiquitin-conjugating enzyme]-L-cysteine + N(6)-ubiquitinyl-[acceptor protein]-L-lysine.
- E3 ubiquitin-protein ligase Trim30alpha (EC 2.3.2.27), 1 protein: S-ubiquitinyl-[E2 ubiquitin-conjugating enzyme]-L-cysteine + [acceptor protein]-L-lysine = [E2 ubiquitin-conjugating enzyme]-L-cysteine + N(6)-ubiquitinyl-[acceptor protein]-L-lysine.
- E3 ubiquitin-protein ligase TRIM34A (EC 2.3.2.27), 1 protein: S-ubiquitinyl-[E2 ubiquitin-conjugating enzyme]-L-cysteine + [acceptor protein]-L-lysine = [E2 ubiquitin-conjugating enzyme]-L-cysteine + N(6)-ubiquitinyl-[acceptor protein]-L-lysine.
- E3 ubiquitin-protein ligase TRIM34B (EC 2.3.2.27), 1 protein: S-ubiquitinyl-[E2 ubiquitin-conjugating enzyme]-L-cysteine + [acceptor protein]-L-lysine = [E2 ubiquitin-conjugating enzyme]-L-cysteine + N(6)-ubiquitinyl-[acceptor protein]-L-lysine.
- E3 ubiquitin-protein ligase TRIM38 (EC 2.3.2.27, 2.3.2.-), 1 protein: S-ubiquitinyl-[E2 ubiquitin-conjugating enzyme]-L-cysteine + [acceptor protein]-L-lysine = [E2 ubiquitin-conjugating enzyme]-L-cysteine + N(6)-ubiquitinyl-[acceptor protein]-L-lysine.
- Ubiquitin-like modifier-activating enzyme 1 Y (EC 6.2.1.45), 1 protein: ATP + ubiquitin + [E1 ubiquitin-activating enzyme]-L-cysteine = AMP + diphosphate + S-ubiquitinyl-[E1 ubiquitin-activating enzyme]-L-cysteine.
- (E3-independent) E2 ubiquitin-conjugating enzyme UBE2O (EC 2.3.2.24), 1 protein: S-ubiquitinyl-[E1 ubiquitin-activating enzyme]-L-cysteine + [acceptor protein]-L-lysine = [E1 ubiquitin-activating enzyme]-L-cysteine + N(6)-monoubiquitinyl-[acceptor protein]-L-lysine.
- E3 ubiquitin-protein ligase arc-1 (EC 2.3.2.27), 1 protein: S-ubiquitinyl-[E2 ubiquitin-conjugating enzyme]-L-cysteine + [acceptor protein]-L-lysine = [E2 ubiquitin-conjugating enzyme]-L-cysteine + N(6)-ubiquitinyl-[acceptor protein]-L-lysine.
- BTB and MATH domain-containing protein 15, 1 protein
- BTB and MATH domain-containing protein 40, 1 protein
- BTB and MATH domain-containing protein 41, 1 protein
- BTB and MATH domain-containing protein 42, 1 protein
- BRCA1-associated protein homolog 2 (EC 2.3.2.27), 1 protein: S-ubiquitinyl-[E2 ubiquitin-conjugating enzyme]-L-cysteine + [acceptor protein]-L-lysine = [E2 ubiquitin-conjugating enzyme]-L-cysteine + N(6)-ubiquitinyl-[acceptor protein]-L-lysine.
- Peptidyl-prolyl cis-trans isomerase 4 (EC 2.3.2.27, 5.2.1.8), 1 protein: [protein]-peptidylproline (omega=180) = [protein]-peptidylproline (omega=0); S-ubiquitinyl-[E2 ubiquitin-conjugating enzyme]-L-cysteine + [acceptor protein]-L-lysine = [E2 ubiquitin-conjugating enzyme]-L-cysteine + N(6)-ubiquitinyl-[acceptor protein]-L-lysine.
- F-box protein dre-1, 1 protein
- Anaphase-promoting complex subunit emb-1, 1 protein
- Abnormal embryogenesis protein 30, 1 protein
- E3 ubiquitin-protein ligase etc-1 (EC 2.3.2.26), 1 protein: S-ubiquitinyl-[E2 ubiquitin-conjugating enzyme]-L-cysteine + [acceptor protein]-L-lysine = [E2 ubiquitin-conjugating enzyme]-L-cysteine + N(6)-ubiquitinyl-[acceptor protein]-L-lysine.
- Sex-determining protein fem-1, 1 protein
- Protein gfi-3, 1 protein
- E3 ubiquitin-protein ligase hecd-1 (EC 2.3.2.26), 1 protein: S-ubiquitinyl-[E2 ubiquitin-conjugating enzyme]-L-cysteine + [acceptor protein]-L-lysine = [E2 ubiquitin-conjugating enzyme]-L-cysteine + N(6)-ubiquitinyl-[acceptor protein]-L-lysine.
- E3 ubiquitin-protein ligase hecw-1 (EC 2.3.2.26), 1 protein: S-ubiquitinyl-[E2 ubiquitin-conjugating enzyme]-L-cysteine + [acceptor protein]-L-lysine = [E2 ubiquitin-conjugating enzyme]-L-cysteine + N(6)-ubiquitinyl-[acceptor protein]-L-lysine.
- E3 ubiquitin-protein ligase kcmf-1 (EC 2.3.2.27), 1 protein: S-ubiquitinyl-[E2 ubiquitin-conjugating enzyme]-L-cysteine + [acceptor protein]-L-lysine = [E2 ubiquitin-conjugating enzyme]-L-cysteine + N(6)-ubiquitinyl-[acceptor protein]-L-lysine.
- E3 ubiquitin-protein ligase marc-3 (EC 2.3.2.27), 1 protein: S-ubiquitinyl-[E2 ubiquitin-conjugating enzyme]-L-cysteine + [acceptor protein]-L-lysine = [E2 ubiquitin-conjugating enzyme]-L-cysteine + N(6)-ubiquitinyl-[acceptor protein]-L-lysine.
- Protein maternal effect lethal 26, 1 protein
- Probable E3 ubiquitin-protein ligase plr-1 (EC 2.3.2.-), 1 protein
- Probable E3 ubiquitin-protein ligase rnf113 (EC 2.3.2.27), 1 protein: S-ubiquitinyl-[E2 ubiquitin-conjugating enzyme]-L-cysteine + [acceptor protein]-L-lysine = [E2 ubiquitin-conjugating enzyme]-L-cysteine + N(6)-ubiquitinyl-[acceptor protein]-L-lysine.
- E3 ubiquitin ligase rnf-121 (EC 2.3.2.27), 1 protein: S-ubiquitinyl-[E2 ubiquitin-conjugating enzyme]-L-cysteine + [acceptor protein]-L-lysine = [E2 ubiquitin-conjugating enzyme]-L-cysteine + N(6)-ubiquitinyl-[acceptor protein]-L-lysine.
- E3 ubiquitin ligase rnf-5 (EC 2.3.2.27), 1 protein: S-ubiquitinyl-[E2 ubiquitin-conjugating enzyme]-L-cysteine + [acceptor protein]-L-lysine = [E2 ubiquitin-conjugating enzyme]-L-cysteine + N(6)-ubiquitinyl-[acceptor protein]-L-lysine.
- E3 ubiquitin-protein ligase rpm-1 (EC 2.3.2.33), 1 protein: [E2 ubiquitin-conjugating enzyme]-S-ubiquitinyl-L-cysteine + [acceptor protein]-L-threonine = [E2 ubiquitin-conjugating enzyme]-L-cysteine + [acceptor protein]-3-O-ubiquitinyl-L-threonine.
- E3 ubiquitin-protein ligase RING2 homolog spat-3 (EC 2.3.2.27), 1 protein: S-ubiquitinyl-[E2 ubiquitin-conjugating enzyme]-L-cysteine + [acceptor protein]-L-lysine = [E2 ubiquitin-conjugating enzyme]-L-cysteine + N(6)-ubiquitinyl-[acceptor protein]-L-lysine.
- Speckle-type POZ protein homolog, 1 protein
- Suppressor of spindle checkpoint defect 1, 1 protein
- E3 ubiquitin-protein ligase trim-21 (EC 2.3.2.27), 1 protein: S-ubiquitinyl-[E2 ubiquitin-conjugating enzyme]-L-cysteine + [acceptor protein]-L-lysine = [E2 ubiquitin-conjugating enzyme]-L-cysteine + N(6)-ubiquitinyl-[acceptor protein]-L-lysine.
- E3 ubiquitin-protein ligase trul-1 (EC 2.3.2.27), 1 protein: S-ubiquitinyl-[E2 ubiquitin-conjugating enzyme]-L-cysteine + [acceptor protein]-L-lysine = [E2 ubiquitin-conjugating enzyme]-L-cysteine + N(6)-ubiquitinyl-[acceptor protein]-L-lysine.
- Ubiquitin-conjugating enzyme E2 21 (EC 2.3.2.23), 1 protein: S-ubiquitinyl-[E1 ubiquitin-activating enzyme]-L-cysteine + [E2 ubiquitin-conjugating enzyme]-L-cysteine = [E1 ubiquitin-activating enzyme]-L-cysteine + S-ubiquitinyl-[E2 ubiquitin-conjugating enzyme]-L-cysteine.
- Ubiquitin-conjugating enzyme E2 25 (EC 2.3.2.23), 1 protein: S-ubiquitinyl-[E1 ubiquitin-activating enzyme]-L-cysteine + [E2 ubiquitin-conjugating enzyme]-L-cysteine = [E1 ubiquitin-activating enzyme]-L-cysteine + S-ubiquitinyl-[E2 ubiquitin-conjugating enzyme]-L-cysteine.
- Probable ubiquitin-conjugating enzyme E2 7 (EC 2.3.2.23), 1 protein: S-ubiquitinyl-[E1 ubiquitin-activating enzyme]-L-cysteine + [E2 ubiquitin-conjugating enzyme]-L-cysteine = [E1 ubiquitin-activating enzyme]-L-cysteine + S-ubiquitinyl-[E2 ubiquitin-conjugating enzyme]-L-cysteine.
- E3 ubiquitin-protein ligase ubr-1 (EC 2.3.2.27), 1 protein: S-ubiquitinyl-[E2 ubiquitin-conjugating enzyme]-L-cysteine + [acceptor protein]-L-lysine = [E2 ubiquitin-conjugating enzyme]-L-cysteine + N(6)-ubiquitinyl-[acceptor protein]-L-lysine.
- E3 ubiquitin-protein ligase ubr-4 (EC 2.3.2.27), 1 protein: S-ubiquitinyl-[E2 ubiquitin-conjugating enzyme]-L-cysteine + [acceptor protein]-L-lysine = [E2 ubiquitin-conjugating enzyme]-L-cysteine + N(6)-ubiquitinyl-[acceptor protein]-L-lysine.
- Ubiquitin conjugation factor E4 ufd-2 (EC 2.3.2.27), 1 protein: S-ubiquitinyl-[E2 ubiquitin-conjugating enzyme]-L-cysteine + [acceptor protein]-L-lysine = [E2 ubiquitin-conjugating enzyme]-L-cysteine + N(6)-ubiquitinyl-[acceptor protein]-L-lysine.
- von Hippel-Lindau tumor suppressor homolog, 1 protein
- E3 ubiquitin-protein ligase wwp-1 (EC 2.3.2.26), 1 protein: S-ubiquitinyl-[E2 ubiquitin-conjugating enzyme]-L-cysteine + [acceptor protein]-L-lysine = [E2 ubiquitin-conjugating enzyme]-L-cysteine + N(6)-ubiquitinyl-[acceptor protein]-L-lysine.
- Zinc finger-interacting factor 1, 1 protein
- Anaphase-promoting complex subunit 15A, 1 protein
- Anaphase-promoting complex subunit 15B, 1 protein
- E3 ubiquitin-protein ligase CBL-B-A (EC 2.3.2.27), 1 protein: S-ubiquitinyl-[E2 ubiquitin-conjugating enzyme]-L-cysteine + [acceptor protein]-L-lysine = [E2 ubiquitin-conjugating enzyme]-L-cysteine + N(6)-ubiquitinyl-[acceptor protein]-L-lysine.
- E3 ubiquitin-protein ligase CBL-B-B (EC 2.3.2.27), 1 protein: S-ubiquitinyl-[E2 ubiquitin-conjugating enzyme]-L-cysteine + [acceptor protein]-L-lysine = [E2 ubiquitin-conjugating enzyme]-L-cysteine + N(6)-ubiquitinyl-[acceptor protein]-L-lysine.
- Cullin-3-A, 1 protein
- Cullin-3-B, 1 protein
- DDB1- and CUL4-associated factor 12-A, 1 protein
- DDB1- and CUL4-associated factor 12-B, 1 protein
- Denticleless protein homolog A, 1 protein
- Denticleless protein homolog B, 1 protein
- F-box only protein 31-A, 1 protein
- F-box only protein 31-B, 1 protein
- F-box only protein 5-A, 1 protein
- F-box only protein 5-B, 1 protein
- Mediator of RNA polymerase II transcription subunit 8-A, 1 protein
- Mediator of RNA polymerase II transcription subunit 8-B, 1 protein
- Mitochondrial ubiquitin ligase activator of nfkb 1 (EC 2.3.2.27), 1 protein: S-ubiquitinyl-[E2 ubiquitin-conjugating enzyme]-L-cysteine + [acceptor protein]-L-lysine = [E2 ubiquitin-conjugating enzyme]-L-cysteine + N(6)-ubiquitinyl-[acceptor protein]-L-lysine.
- Peroxisome assembly protein 10-B (EC 2.3.2.27), 1 protein: S-ubiquitinyl-[E2 ubiquitin-conjugating enzyme]-L-cysteine + [acceptor protein]-L-lysine = [E2 ubiquitin-conjugating enzyme]-L-cysteine + N(6)-ubiquitinyl-[acceptor protein]-L-lysine.
- Peroxisome assembly protein 10-A (EC 2.3.2.27), 1 protein: S-ubiquitinyl-[E2 ubiquitin-conjugating enzyme]-L-cysteine + [acceptor protein]-L-lysine = [E2 ubiquitin-conjugating enzyme]-L-cysteine + N(6)-ubiquitinyl-[acceptor protein]-L-lysine.
- Peroxisome assembly protein 12-B, 1 protein
- Peroxisome assembly protein 12-A, 1 protein
- E3 ubiquitin-protein ligase rfwd3.L (EC 2.3.2.27), 1 protein: S-ubiquitinyl-[E2 ubiquitin-conjugating enzyme]-L-cysteine + [acceptor protein]-L-lysine = [E2 ubiquitin-conjugating enzyme]-L-cysteine + N(6)-ubiquitinyl-[acceptor protein]-L-lysine.
- E3 ubiquitin-protein ligase rfwd3.S (EC 2.3.2.27), 1 protein: S-ubiquitinyl-[E2 ubiquitin-conjugating enzyme]-L-cysteine + [acceptor protein]-L-lysine = [E2 ubiquitin-conjugating enzyme]-L-cysteine + N(6)-ubiquitinyl-[acceptor protein]-L-lysine.
- E3 ubiquitin-protein ligase arkadia-A (EC 2.3.2.27), 1 protein: S-ubiquitinyl-[E2 ubiquitin-conjugating enzyme]-L-cysteine + [acceptor protein]-L-lysine = [E2 ubiquitin-conjugating enzyme]-L-cysteine + N(6)-ubiquitinyl-[acceptor protein]-L-lysine.
- E3 ubiquitin-protein ligase arkadia-B (EC 2.3.2.27), 1 protein: S-ubiquitinyl-[E2 ubiquitin-conjugating enzyme]-L-cysteine + [acceptor protein]-L-lysine = [E2 ubiquitin-conjugating enzyme]-L-cysteine + N(6)-ubiquitinyl-[acceptor protein]-L-lysine.
- E3 ubiquitin-protein ligase arkadia-C (EC 2.3.2.27), 1 protein: S-ubiquitinyl-[E2 ubiquitin-conjugating enzyme]-L-cysteine + [acceptor protein]-L-lysine = [E2 ubiquitin-conjugating enzyme]-L-cysteine + N(6)-ubiquitinyl-[acceptor protein]-L-lysine.
- E3 ubiquitin-protein ligase RNF12-A (EC 2.3.2.27), 1 protein: S-ubiquitinyl-[E2 ubiquitin-conjugating enzyme]-L-cysteine + [acceptor protein]-L-lysine = [E2 ubiquitin-conjugating enzyme]-L-cysteine + N(6)-ubiquitinyl-[acceptor protein]-L-lysine.
- E3 ubiquitin-protein ligase RNF12-B (EC 2.3.2.27), 1 protein: S-ubiquitinyl-[E2 ubiquitin-conjugating enzyme]-L-cysteine + [acceptor protein]-L-lysine = [E2 ubiquitin-conjugating enzyme]-L-cysteine + N(6)-ubiquitinyl-[acceptor protein]-L-lysine.
- E3 ubiquitin-protein ligase RNF126-A (EC 2.3.2.27), 1 protein: S-ubiquitinyl-[E2 ubiquitin-conjugating enzyme]-L-cysteine + [acceptor protein]-L-lysine = [E2 ubiquitin-conjugating enzyme]-L-cysteine + N(6)-ubiquitinyl-[acceptor protein]-L-lysine.
- E3 ubiquitin-protein ligase RNF126-B (EC 2.3.2.27), 1 protein: S-ubiquitinyl-[E2 ubiquitin-conjugating enzyme]-L-cysteine + [acceptor protein]-L-lysine = [E2 ubiquitin-conjugating enzyme]-L-cysteine + N(6)-ubiquitinyl-[acceptor protein]-L-lysine.
- E3 ubiquitin-protein ligase rnf152-A (EC 2.3.2.27), 1 protein: S-ubiquitinyl-[E2 ubiquitin-conjugating enzyme]-L-cysteine + [acceptor protein]-L-lysine = [E2 ubiquitin-conjugating enzyme]-L-cysteine + N(6)-ubiquitinyl-[acceptor protein]-L-lysine.
- E3 ubiquitin-protein ligase rnf152-B (EC 2.3.2.27), 1 protein: S-ubiquitinyl-[E2 ubiquitin-conjugating enzyme]-L-cysteine + [acceptor protein]-L-lysine = [E2 ubiquitin-conjugating enzyme]-L-cysteine + N(6)-ubiquitinyl-[acceptor protein]-L-lysine.
- E3 ubiquitin-protein ligase RING2-A (EC 2.3.2.27), 1 protein: S-ubiquitinyl-[E2 ubiquitin-conjugating enzyme]-L-cysteine + [acceptor protein]-L-lysine = [E2 ubiquitin-conjugating enzyme]-L-cysteine + N(6)-ubiquitinyl-[acceptor protein]-L-lysine.
- E3 ubiquitin-protein ligase RING2-B (EC 2.3.2.27), 1 protein: S-ubiquitinyl-[E2 ubiquitin-conjugating enzyme]-L-cysteine + [acceptor protein]-L-lysine = [E2 ubiquitin-conjugating enzyme]-L-cysteine + N(6)-ubiquitinyl-[acceptor protein]-L-lysine.
- E3 ubiquitin-protein ligase rnf8-A (EC 2.3.2.27), 1 protein: S-ubiquitinyl-[E2 ubiquitin-conjugating enzyme]-L-cysteine + [acceptor protein]-L-lysine = [E2 ubiquitin-conjugating enzyme]-L-cysteine + N(6)-ubiquitinyl-[acceptor protein]-L-lysine.
- E3 ubiquitin-protein ligase rnf8-B (EC 2.3.2.27), 1 protein: S-ubiquitinyl-[E2 ubiquitin-conjugating enzyme]-L-cysteine + [acceptor protein]-L-lysine = [E2 ubiquitin-conjugating enzyme]-L-cysteine + N(6)-ubiquitinyl-[acceptor protein]-L-lysine.
- E3 ubiquitin-protein ligase siah2 (EC 2.3.2.27), 1 protein: S-ubiquitinyl-[E2 ubiquitin-conjugating enzyme]-L-cysteine + [acceptor protein]-L-lysine = [E2 ubiquitin-conjugating enzyme]-L-cysteine + N(6)-ubiquitinyl-[acceptor protein]-L-lysine.
